Organism: Homo sapiens

Regulation collected from pathway and interaction resources:
BIRC6+RPS27A complex activates [this gene product] [SIGNOR; PMID 34199813]
BIRC6+UBA52 complex activates [this gene product] [SIGNOR; PMID 34199813]
BIRC6+UBB complex activates [this gene product] [SIGNOR; PMID 34199813]
BIRC6+UBC complex activates [this gene product] [SIGNOR; PMID 34199813]
RPS27A+UBE2A complex activates [this gene product] [SIGNOR; PMID 34199813]
RPS27A+UBE2B complex activates [this gene product] [SIGNOR; PMID 34199813]
RPS27A+UBE2C complex activates [this gene product] [SIGNOR; PMID 34199813]
RPS27A+UBE2D1 complex activates [this gene product] [SIGNOR; PMID 34199813]
RPS27A+UBE2D2 complex activates [this gene product] [SIGNOR; PMID 34199813]
RPS27A+UBE2D3 complex activates [this gene product] [SIGNOR; PMID 34199813]
RPS27A+UBE2D4 complex activates [this gene product] [SIGNOR; PMID 34199813]
RPS27A+UBE2E1 complex activates [this gene product] [SIGNOR; PMID 34199813]
RPS27A+UBE2E2 complex activates [this gene product] [SIGNOR; PMID 34199813]
RPS27A+UBE2E3 complex activates [this gene product] [SIGNOR; PMID 34199813]
RPS27A+UBE2G1 complex activates [this gene product] [SIGNOR; PMID 34199813]
RPS27A+UBE2G2 complex activates [this gene product] [SIGNOR; PMID 34199813]
RPS27A+UBE2H complex activates [this gene product] [SIGNOR; PMID 34199813]
RPS27A+UBE2I complex activates [this gene product] [SIGNOR; PMID 34199813]
RPS27A+UBE2J1 complex activates [this gene product] [SIGNOR; PMID 34199813]
RPS27A+UBE2J2 complex activates [this gene product] [SIGNOR; PMID 34199813]
RPS27A+UBE2K complex activates [this gene product] [SIGNOR; PMID 34199813]
RPS27A+UBE2L3 complex activates [this gene product] [SIGNOR; PMID 34199813]
RPS27A+UBE2L5 complex activates [this gene product] [SIGNOR; PMID 34199813]
RPS27A+UBE2L6 complex activates [this gene product] [SIGNOR; PMID 34199813]
RPS27A+UBE2M complex activates [this gene product] [SIGNOR; PMID 34199813]
RPS27A+UBE2N complex activates [this gene product] [SIGNOR; PMID 34199813]
RPS27A+UBE2NL complex activates [this gene product] [SIGNOR; PMID 34199813]
RPS27A+UBE2Q1 complex activates [this gene product] [SIGNOR; PMID 34199813]
RPS27A+UBE2Q2 complex activates [this gene product] [SIGNOR; PMID 34199813]
RPS27A+UBE2R2 complex activates [this gene product] [SIGNOR; PMID 34199813]
RPS27A+UBE2S complex activates [this gene product] [SIGNOR; PMID 34199813]
RPS27A+UBE2T complex activates [this gene product] [SIGNOR; PMID 34199813]
RPS27A+UBE2U complex activates [this gene product] [SIGNOR; PMID 34199813]
RPS27A+UBE2V1 complex activates [this gene product] [SIGNOR; PMID 34199813]
RPS27A+UBE2V2 complex activates [this gene product] [SIGNOR; PMID 34199813]
RPS27A+UBE2W complex activates [this gene product] [SIGNOR; PMID 34199813]
RPS27A+UBE2Z complex activates [this gene product] [SIGNOR; PMID 34199813]
UBA52+UBE2A complex activates [this gene product] [SIGNOR; PMID 34199813]
UBA52+UBE2B complex activates [this gene product] [SIGNOR; PMID 34199813]
UBA52+UBE2C complex activates [this gene product] [SIGNOR; PMID 34199813]
UBA52+UBE2D1 complex activates [this gene product] [SIGNOR; PMID 34199813]
UBA52+UBE2D2 complex activates [this gene product] [SIGNOR; PMID 34199813]
UBA52+UBE2D3 complex activates [this gene product] [SIGNOR; PMID 34199813]
UBA52+UBE2D4 complex activates [this gene product] [SIGNOR; PMID 34199813]
UBA52+UBE2E1 complex activates [this gene product] [SIGNOR; PMID 34199813]
UBA52+UBE2E2 complex activates [this gene product] [SIGNOR; PMID 34199813]
UBA52+UBE2E3 complex activates [this gene product] [SIGNOR; PMID 34199813]
UBA52+UBE2G1 complex activates [this gene product] [SIGNOR; PMID 34199813]
UBA52+UBE2G2 complex activates [this gene product] [SIGNOR; PMID 34199813]
UBA52+UBE2H complex activates [this gene product] [SIGNOR; PMID 34199813]
UBA52+UBE2I complex activates [this gene product] [SIGNOR; PMID 34199813]
UBA52+UBE2J1 complex activates [this gene product] [SIGNOR; PMID 34199813]
UBA52+UBE2J2 complex activates [this gene product] [SIGNOR; PMID 34199813]
UBA52+UBE2K complex activates [this gene product] [SIGNOR; PMID 34199813]
UBA52+UBE2L3 complex activates [this gene product] [SIGNOR; PMID 34199813]
UBA52+UBE2L5 complex activates [this gene product] [SIGNOR; PMID 34199813]
UBA52+UBE2L6 complex activates [this gene product] [SIGNOR; PMID 34199813]
UBA52+UBE2M complex activates [this gene product] [SIGNOR; PMID 34199813]
UBA52+UBE2N complex activates [this gene product] [SIGNOR; PMID 34199813]
UBA52+UBE2NL complex activates [this gene product] [SIGNOR; PMID 34199813]
UBA52+UBE2Q1 complex activates [this gene product] [SIGNOR; PMID 34199813]
UBA52+UBE2Q2 complex activates [this gene product] [SIGNOR; PMID 34199813]
UBA52+UBE2R2 complex activates [this gene product] [SIGNOR; PMID 34199813]
UBA52+UBE2S complex activates [this gene product] [SIGNOR; PMID 34199813]
UBA52+UBE2T complex activates [this gene product] [SIGNOR; PMID 34199813]
UBA52+UBE2U complex activates [this gene product] [SIGNOR; PMID 34199813]
UBA52+UBE2V1 complex activates [this gene product] [SIGNOR; PMID 34199813]
UBA52+UBE2V2 complex activates [this gene product] [SIGNOR; PMID 34199813]
UBA52+UBE2W complex activates [this gene product] [SIGNOR; PMID 34199813]
UBA52+UBE2Z complex activates [this gene product] [SIGNOR; PMID 34199813]
UBB+UBE2A complex activates [this gene product] [SIGNOR; PMID 34199813]
UBB+UBE2B complex activates [this gene product] [SIGNOR; PMID 34199813]
UBB+UBE2C complex activates [this gene product] [SIGNOR; PMID 34199813]
UBB+UBE2D1 complex activates [this gene product] [SIGNOR; PMID 34199813]
UBB+UBE2D2 complex activates [this gene product] [SIGNOR; PMID 34199813]
UBB+UBE2D3 complex activates [this gene product] [SIGNOR; PMID 34199813]
UBB+UBE2D4 complex activates [this gene product] [SIGNOR; PMID 34199813]
UBB+UBE2E1 complex activates [this gene product] [SIGNOR; PMID 34199813]
UBB+UBE2E2 complex activates [this gene product] [SIGNOR; PMID 34199813]
UBB+UBE2E3 complex activates [this gene product] [SIGNOR; PMID 34199813]
UBB+UBE2G1 complex activates [this gene product] [SIGNOR; PMID 34199813]
UBB+UBE2G2 complex activates [this gene product] [SIGNOR; PMID 34199813]
UBB+UBE2H complex activates [this gene product] [SIGNOR; PMID 34199813]
UBB+UBE2I complex activates [this gene product] [SIGNOR; PMID 34199813]
UBB+UBE2J1 complex activates [this gene product] [SIGNOR; PMID 34199813]
UBB+UBE2J2 complex activates [this gene product] [SIGNOR; PMID 34199813]
UBB+UBE2K complex activates [this gene product] [SIGNOR; PMID 34199813]
UBB+UBE2L3 complex activates [this gene product] [SIGNOR; PMID 34199813]
UBB+UBE2L5 complex activates [this gene product] [SIGNOR; PMID 34199813]
UBB+UBE2L6 complex activates [this gene product] [SIGNOR; PMID 34199813]
UBB+UBE2M complex activates [this gene product] [SIGNOR; PMID 34199813]
UBB+UBE2N complex activates [this gene product] [SIGNOR; PMID 34199813]
UBB+UBE2NL complex activates [this gene product] [SIGNOR; PMID 34199813]
UBB+UBE2Q1 complex activates [this gene product] [SIGNOR; PMID 34199813]
UBB+UBE2Q2 complex activates [this gene product] [SIGNOR; PMID 34199813]
UBB+UBE2R2 complex activates [this gene product] [SIGNOR; PMID 34199813]
UBB+UBE2S complex activates [this gene product] [SIGNOR; PMID 34199813]
UBB+UBE2T complex activates [this gene product] [SIGNOR; PMID 34199813]
UBB+UBE2U complex activates [this gene product] [SIGNOR; PMID 34199813]
UBB+UBE2V1 complex activates [this gene product] [SIGNOR; PMID 34199813]
UBB+UBE2V2 complex activates [this gene product] [SIGNOR; PMID 34199813]
UBB+UBE2W complex activates [this gene product] [SIGNOR; PMID 34199813]
UBB+UBE2Z complex activates [this gene product] [SIGNOR; PMID 34199813]
UBC+UBE2A complex activates [this gene product] [SIGNOR; PMID 34199813]
UBC+UBE2B complex activates [this gene product] [SIGNOR; PMID 34199813]
UBC+UBE2C complex activates [this gene product] [SIGNOR; PMID 34199813]
UBC+UBE2D1 complex activates [this gene product] [SIGNOR; PMID 34199813]
UBC+UBE2D2 complex activates [this gene product] [SIGNOR; PMID 34199813]
UBC+UBE2D3 complex activates [this gene product] [SIGNOR; PMID 34199813]
UBC+UBE2D4 complex activates [this gene product] [SIGNOR; PMID 34199813]
UBC+UBE2E1 complex activates [this gene product] [SIGNOR; PMID 34199813]
UBC+UBE2E2 complex activates [this gene product] [SIGNOR; PMID 34199813]
UBC+UBE2E3 complex activates [this gene product] [SIGNOR; PMID 34199813]
UBC+UBE2G1 complex activates [this gene product] [SIGNOR; PMID 34199813]
UBC+UBE2G2 complex activates [this gene product] [SIGNOR; PMID 34199813]
UBC+UBE2H complex activates [this gene product] [SIGNOR; PMID 34199813]
UBC+UBE2I complex activates [this gene product] [SIGNOR; PMID 34199813]
UBC+UBE2J1 complex activates [this gene product] [SIGNOR; PMID 34199813]
UBC+UBE2J2 complex activates [this gene product] [SIGNOR; PMID 34199813]
UBC+UBE2K complex activates [this gene product] [SIGNOR; PMID 34199813]
UBC+UBE2L3 complex activates [this gene product] [SIGNOR; PMID 34199813]
UBC+UBE2L5 complex activates [this gene product] [SIGNOR; PMID 34199813]
UBC+UBE2L6 complex activates [this gene product] [SIGNOR; PMID 34199813]
UBC+UBE2M complex activates [this gene product] [SIGNOR; PMID 34199813]
UBC+UBE2N complex activates [this gene product] [SIGNOR; PMID 34199813]
UBC+UBE2NL complex activates [this gene product] [SIGNOR; PMID 34199813]
UBC+UBE2Q1 complex activates [this gene product] [SIGNOR; PMID 34199813]
UBC+UBE2Q2 complex activates [this gene product] [SIGNOR; PMID 34199813]
UBC+UBE2R2 complex activates [this gene product] [SIGNOR; PMID 34199813]
UBC+UBE2S complex activates [this gene product] [SIGNOR; PMID 34199813]
UBC+UBE2T complex activates [this gene product] [SIGNOR; PMID 34199813]
UBC+UBE2U complex activates [this gene product] [SIGNOR; PMID 34199813]
UBC+UBE2V1 complex activates [this gene product] [SIGNOR; PMID 34199813]
UBC+UBE2V2 complex activates [this gene product] [SIGNOR; PMID 34199813]
UBC+UBE2W complex activates [this gene product] [SIGNOR; PMID 34199813]
UBC+UBE2Z complex activates [this gene product] [SIGNOR; PMID 34199813]
UBE2D2 (Ubiquitin-conjugating enzyme E2 D2) activates [this gene product] [SIGNOR; PMID 16203730]
Binding partners, no direction known: STX1A [HINT, HPRD; PMID 14623309, 17027648]; STX7 [HINT, HPRD, SPIKE; PMID 11382755, 14623309, 16189514]; UVRAG [HPRD, SPIKE; PMID 18552835, 20562859]; VPS11 [HINT, HPRD, IntAct, Lit-BM-17; PMID 11382755, 23901104, 26496610, 33961781, 25783203, 26186194]; VPS16 [HINT, HPRD, IntAct, Lit-BM-17; PMID 11382755, 23901104, 25783203, 26496610, 26463206]; VPS33A [HINT, HPRD, IntAct; PMID 11382755, 24554770, 25783203, 26496610]; VPS41 [HINT, IntAct, Lit-BM-17; PMID 23901104, 26496610, 28931724, 33422265, 33961781, 35271311, 25783203, 26186194, 26463206]

Intercellular roles and location: intracellular

Target: VPS18
Identifier: Q9P253
Protein name: Vacuolar protein sorting-associated protein 18 homolog